UV-mediated signaling in cyanobacteria
Resilience and Mitigation Strategies of Cyanobacteria under Ultraviolet Radiation Stress. Varsha K. Singh, et al. Int J Mol Sci. 2023 Aug;24(15). PMC10419127, F2

Schematic representation of UV-mediated signaling in cyanobacteria. The major processes involved in signaling cascade include signal perception, transduction, and cellular responses: (a) different classes of UV-A sensors, signaling molecules, and the UV-A signaling pathways in which they are involved. GGDEF and EAL, output domains; MCP, methyl-accepting chemotaxis protein signaling domain; RR, response regulators; (b) schematic representation of UirS/UirR/LsiR-based negative UV phototaxis signaling pathway in cyanobacteria. Two-component system initiates phosphorelay cascades, which consist of transfer of a phosphate moiety in the transduction of the light signal. Many of the targets of the phosphorelay are response regulator (RR)-type molecules (modified from Moon et al. [45] and Song et al. [46])
